dihydroresveratrol
Rattus norvegicus, Comparative Toxicogenomics Database, MeSH C544754

Effects on cell and tissue processes:
- dihydroresveratrol inhibits the reaction [iron(II)-ascorbic acid complex results in increased lipid oxidation], in Microsomes, Liver (PMID 11316812)
- dihydroresveratrol inhibits the reaction [[iron(II)-ascorbic acid complex results in increased lipid oxidation] which results in increased abundance of Thiobarbituric Acid Reactive Substances], in Microsomes, Liver (PMID 11316812)
